MNXR161396: Phospholipid: diacylglycerol acyltransferase (16:1(9Z)/16:1(9Z)/18:2(9Z,12Z))

Reaction: Phosphatidylethanolamine(16:0/18:2(9Z,12Z)) (MNXM1093849) + 1,2-Diacyl-sn-glycerol (dihexadec-9-enoyl, n-C16:1) (MNXM3774) = Triacylglycerol (16:1(9Z)/16:1(9Z)/18:2(9Z,12Z)) (MNXM1094197) + 1-hexadecanoyl-sn-glycero-3-phosphoethanolamine (MNXM32511)
Not balanced or not checked.
Compounds:
- Phosphatidylethanolamine(16:0/18:2(9Z,12Z)) (MNXM1093849; biggM:pe160182n6)
- 1,2-Diacyl-sn-glycerol (dihexadec-9-enoyl, n-C16:1) (MNXM3774; biggM:12dgr161), C35H64O5, charge 0, SMILES CCCCCCC=CCCCCCCCC(=O)OCC(CO)OC(=O)CCCCCCCC=CCCCCCC
- Triacylglycerol (16:1(9Z)/16:1(9Z)/18:2(9Z,12Z)) (MNXM1094197; biggM:tag1619Z1619Z182n6)
- 1-hexadecanoyl-sn-glycero-3-phosphoethanolamine (MNXM32511; chebi:73004), C21H44NO7P, charge 0, SMILES CCCCCCCCCCCCCCCC(=O)OC[C@@H](O)COP(=O)([O-])OCC[NH3+]

The same reaction in each source database:
- BiGG PLDAGAT_HDE_HDE_LNA_PE_10_c (Phospholipid: diacylglycerol acyltransferase (16:1(9Z)/16:1(9Z)/18:2(9Z,12Z))): 1-Acyl-sn-glycero-3-phosphoethanolamine (n-C16:0) + Triacylglycerol (16:1(9Z)/16:1(9Z)/18:2(9Z,12Z)) = 1,2-Diacyl-sn-glycerol (dihexadec-9-enoyl, n-C16:1) + Phosphatidylethanolamine(16:0/18:2(9Z,12Z))
